Pathway figure: Summary diagram of signal transducer and activator of transcription 3 (Stat3) modulation of the toll-like receptor 4 (TLR4) signaling pathway
Paper: Adult Aortic Valve Interstitial Cells Have Greater Responses to Toll-Like Receptor 4 Stimulation. Xin-Sheng Deng, et al. Ann Thorac Surg. ;99(1):62-71. PMC4282986, F6
Possible Homo sapiens genes, matched automatically to the figure's text: NFKB1, MAPK11, MAPK14, MAPK13, STAT3, MAPK12, TLR4, IRF6

Caption: Summary diagram of signal transducer and activator of transcription 3 (Stat3) modulation of the toll-like receptor 4 (TLR4) signaling pathway. The lipopolysaccharide (LPS) activates Stat3 either TLR4 independently or dependently. Activation of Stat3 inhibits inflammatory and osteogenic changes by decreasing the activity of both nuclear factor-KB (NF-κB) and p-38 mitogen-activated protein kinase (MAPK) in aortic valve interstitial cells. Activation and inhibition are indicated with arrows and blunt-ended arrows, respectively.
